Mitochondrial pathway: mtDNA maintenance
Species: Homo sapiens
Database: MitoCarta3.0 (Rath et al. 2021, PMID:33174596)
Parent terms: is a Mitochondrial central dogma
Child terms with annotated genes: mtDNA replication (14); mtDNA nucleoid (11); mtDNA stability and decay (3); mtDNA repair (9); mtDNA modifications (1)

Members (4):
- MUTYH (mutY DNA glycosylase): (matrix)
- PIF1 (PIF1 5'-to-3' DNA helicase): (matrix)
- POLQ (DNA polymerase theta): (matrix)
- PPA2 (inorganic pyrophosphatase 2): (matrix)

Further genes annotated to more specific terms (27):
APEX1, ATAD3A, ATAD3B, DNA2, ENDOG, EXOG, LIG3, METTL4, MGME1, MTERF1, MTERF2, OGG1, POLB, POLDIP2, POLG, POLG2, POLRMT, PRIMPOL, RECQL4, RNASEH1, SSBP1, TFAM, TFB2M, TOP1MT, TOP3A,
TWNK, UNG
